Lipid IV(A) biosynthesis in Chlorobium limicola (strain DSM 245 / NBRC 103803 / 6330)

Class: Glycolipid biosynthesis

Sub-pathway: lipid IV(A) from (3R)-3-hydroxytetradecanoyl-[acyl-carrier-protein] and UDP-N-acetyl-alpha-D-glucosamine
Step 6 of 6: Tetraacyldisaccharide 4'-kinase, gene lpxK (Clim_0463), UniProt B3EG23, EC 2.7.1.130
  a lipid A disaccharide + ATP = a lipid IVA + ADP + H(+) [RHEA:67840]
  Function: Transfers the gamma-phosphate of ATP to the 4'-position of a tetraacyldisaccharide 1-phosphate intermediate (termed DS-1-P) to form tetraacyldisaccharide 1,4'-bis-phosphate (lipid IVA).
  Evidence for the pathway: by sequence model
